Compound: Naftifine
KEGG compound C08071

[Properties]
- Formula: C21H21N
- Exact mass: 287.1674
- Mol weight: 287.40

[Comment]
- Same as: D08245

[Cross-references]
- CAS: 65472-88-0
- PubChem: 10271
- ChEBI: 7451
- NIKKAJI: J19.990G
